Type: complex
Organism: Homo sapiens

Targets:
1. [this complex] increases the expression of TH by transcriptional regulation (indirect). PMID 21368136

Regulator: MTA1/DJ1 complex
Identifier: SIGNOR-C123
Members: MTA1, PARK7